Relations of Homo sapiens SYNJ2 in PhosphoSitePlus, through Pathway Commons

SYNJ2 has its phosphorylation controlled by SRC [PMID 23076136].